# The Lipid Sponge Droplet Nanopore (LSD-NP) Family (TC 1.D.136)

Transporter Classification Database family. Class 1: Channels/Pores; subclass 1.D: Non-Ribosomally Synthesized Channels.

The Lipid Sponge Droplet Nanopore (LSD-NP) Family Living cells segregate molecules and reactions in various subcellular compartments known as organelles. Spatial organization is likely essential for expanding the biochemical functions of synthetic reaction systems, including artificial cells. Many studies have attempted to mimic organelle functions using lamellar membrane-bound vesicles. However, vesicles typically suffer from highly limited transport across the membranes and an inability to mimic the dense membrane networks typically found in organelles such as the endoplasmic reticulum. Bhattacharya et al. 2020 described programmable synthetic organelles based on highly stable nonlamellar sponge phase droplets that spontaneously assemble from a single-chain galactolipid and nonionic detergents. Due to their nanoporous structure, lipid sponge droplets readily exchange materials with the surrounding environment, and the sponge phase contains a dense network of lipid bilayers and nanometric aqueous channels, which allows different classes of molecules to partition based on their size, polarity, and specific binding motifs. The sequestration of biologically relevant macromolecules can be programmed by the addition of suitably functionalized amphiphiles to the droplets. Bhattacharya et al. 2020 shwed that droplets can harbor functional soluble and transmembrane proteins, allowing for the colocalization and concentration of enzymes and substrates to enhance reaction rates. Droplets protect bound proteins from proteases.